MNXR96665: cis-homoaconitate hydrolase

Reaction: Threo-isohomocitrate = cis-homoaconitate + H2O
Not balanced or not checked.
Compounds:
- Threo-isohomocitrate (MNXM7808; biggM:ihcit_T)
- cis-homoaconitate (MNXM920; chebi:58174), C7H5O6, charge -3, SMILES O=C([O-])/C=C(/CCC(=O)[O-])C(=O)[O-]
- H2O (WATER; mnx:WATER), H2O, charge 0, SMILES [H]O[H]

The same reaction in each source database:
- BiGG CHACH: Threo-isohomocitrate = H2O H2O + Cis-homoaconitate
- ModelSEED rxn10472 (cis-homoaconitate hydrolase; CHACH): H2O + cis-Homoaconitate = threo-isohomocitrate
